A KEGG ortholog group

## Functional classification
- KEGG Orthology (KO) > Brite Hierarchies > Protein families: signaling and cellular processes > Prokaryotic defense system
- Prokaryotic defense system > Toxin-antitoxin system (TA system) > Type II TA system > VapC-VapB

This ortholog is ribonuclease VapC1/3/9/12.
KEGG ortholog K28141
Symbol: vapC1S
EC: 3.1.-.-

## Genes in model organisms
- Mycobacterium tuberculosis H37Rv: vapC1, vapC3, vapC9, vapC12

## Cross-references
- COG: COG4113

## References
- McKenzie JL et al. Determination of ribonuclease sequence-specificity using Pentaprobes and mass spectrometry. RNA 18:1267-78 (2012) doi:10.1261/rna.031229.111
